Protein: BMAL1 (basic helix-loop-helix ARNT like 1)
Organism: Homo sapiens
Source: PhosphoSitePlus regulatory sites
Protein type: DNA-binding; Transcription factor
UniProt: O00327

Modified sites with a known effect (7):
- S17 phosphorylation: STISDFMsPGPTDLL | function: protein degradation | process: transcription, altered | note: stabilization of BMAL1 protein leads to reduction in its transcription activation ability | PMID 20049328
- T21 phosphorylation: DFMSPGPtDLLSSSL | function: protein degradation | process: transcription, altered | note: stabilization of BMAL1 protein leads to reduction in its transcription activation ability | PMID 20049328
- S42 phosphorylation: CNRKRKGsSTDYQES | function: molecular association, regulation | process: carcinogenesis, inhibited; cell growth, inhibited; cell motility, inhibited; transcription, inhibited | other binding: DNA (disrupted) | PMID 37123229
- S78 phosphorylation: KNAREAHsQIEKRRR | domain HLH | function: molecular association, regulation | process: transcription, inhibited | other binding: DNA (disrupted) | note: regulates the circadian clock | PMID 23229515
- S183 phosphorylation: VFKILNYsQNDLIGQ | function: molecular association, regulation; intracellular localization | process: carcinogenesis, induced; DNA repair, induced; apoptosis, inhibited | protein binding: CLOCK (induced) | PMID 36725890
- K259 sumoylation: KCNRPSVkVEDKDFP | function: protein degradation; intracellular localization | process: transcription, induced | PMID 18644859
- K538 acetylation: DASSPGGkKILNGGT | function: molecular association, regulation | process: transcription, inhibited; transcription, altered | protein binding: CRY1 (induced) | PMID 18419267; 28388406
